Caption: The proposed self-perpetuating cycle links amyloid pathology, inflammation, NGF dysregulation, and basal forebrain cholinergic atrophy. The accumulation of toxic Aβ peptides oligomers produced from the amyloidogenic processing of APP induces an early neuroinflammatory process as well as early NGF dysmetabolism. The latter results in an excess of proNGF and depletion of mNGF and a coincident regulation of their specific receptors. Aβ-driven overproduction of proinflammatory mediators can also itself lead to a dysregulation of the NGF pathway. The reduced bioavailability of mNGF then leads to diminished cholinergic trophic support resulting in BFCNs’ atrophy and loss of function. In turn, the reduced cholinergic tone further promotes amyloidogenic processing of APP, as well as neuroinflammation, given the suggested inflammatory suppressive effects of acetylcholine. Together, this leads to a self-perpetuating cycle promoting further dysfunction of the cholinergic system.
Paper: The Nerve Growth Factor Metabolic Pathway Dysregulation as Cause of Alzheimer’s Cholinergic Atrophy. Sonia Do Carmo, et al. Cells. 2022 Jan;11(1):16. PMC8750266, F2
Pathway figure: Nerve Growth Factor Metabolic Pathway Dysregulation as Cause of Alzheimer’s Cholinergic Atrophy
